Pathway figure: Conceptual framework for the interaction between kidney aging and other causes of CKD
Paper: Maintaining kidney health in aging societies: a JSN and ERA call to action. Alberto Ortiz, et al. Nephrol Dial Transplant. 2025 Aug;40(8). PMC12315803, F8

Caption: Conceptual framework for the interaction between kidney aging and other causes of CKD. An interaction is expected between kidney aging and other causes of CKD, since the latter most frequently occur in the elderly. In this regard, only a minority of persons with type 2 diabetes mellitus develop CKD and the prevalence of CKD in people with type 2 diabetes mellitus increases with age. We propose to conceptualize therapy into therapy aimed at the primary cause of CKD and therapy aimed at a common pathway shared by multiple causes of CKD, sometimes referred to as non-specific therapy for CKD. Given the evidence for wider target organ protection by kidney protective therapies developed so far, the evidence for common pathways of tissue injury between organs and between specific kidney conditions and accelerated aging and that gerosuppressor effects of drugs such as SGLT2 inhibitors have been described, we propose to refer to this therapy as KADT, KiGST or similar terms
